# (R)-(homo)3-citrate hydro-lyase [(-)-threo-iso(homo)3-citrate forming]
KEGG reaction R10394

Equation:
(R)-(Homo)3-citrate <=> (-)-threo-Iso(homo)3-citrate

Compounds:
(R)-(Homo)3-citrate (C16598, C9H14O7)
(-)-threo-Iso(homo)3-citrate (C16600, C9H14O7)

Substrate-product pairs:
(R)-(Homo)3-citrate / (-)-threo-Iso(homo)3-citrate (RC00497)

Pathways:
Metabolic pathways (map01100)
Microbial metabolism in diverse environments (map01120)
2-Oxocarboxylic acid metabolism (map01210)
Biosynthesis of cofactors (map01240)

Modules:
2-Oxocarboxylic acid chain extension, 2-oxoglutarate => 2-oxoadipate => 2-oxopimelate => 2-oxosuberate (M00608)

Enzymes:
methanogen homoaconitase (EC 4.2.1.114)

Orthologs:
methanogen homoaconitase large subunit (aksD, K16792)
methanogen homoaconitase small subunit (aksE, K16793)

Comment:
two-step reaction (see R10395+R10396)

References:
Howell DM et al. Identification of enzymes homologous to isocitrate dehydrogenase that are involved in coenzyme B and leucine biosynthesis in methanoarchaea. J Bacteriol 182:5013-6 (2000) PMID:10940051
